MNXR205935: reaction in the MetaNetX namespace

Reaction: 1-Eicosadienoylglycerophosphocholine (Delta 11,14) + cholesterol ester = Phosphatidylcholine + cholesterol
Not balanced or not checked.
Compounds:
- 1-Eicosadienoylglycerophosphocholine (Delta 11,14) (MNXM1560702; vmhM:pcholeic_hs), C28H55NO7P, charge 1, SMILES CCCCCC=CCC=CCCCCCCCCCC(=O)OCC(O)COP(=O)(O)OCC[N+](C)(C)C
- cholesterol ester (MNXM1564118; vmhM:xolest2_hs), C28H45O2*, charge 0, SMILES [*]C(=O)O[C@H]1CC[C@@]2(C)C(=CC[C@H]3[C@@H]4CC[C@H]([C@H](C)CCCC(C)C)[C@@]4(C)CC[C@@H]32)C1
- Phosphatidylcholine (MNXM1564056; vmhM:pchol_hs), C10H18NO8P*2, charge 0, SMILES [*]C(=O)OCC(COP(=O)([O-])OCC[N+](C)(C)C)OC([*])=O
- cholesterol (MNXM726122; chebi:16113), C27H46O, charge 0, SMILES CC(C)CCC[C@@H](C)[C@H]1CC[C@H]2[C@@H]3CC=C4C[C@@H](O)CC[C@]4(C)[C@H]3CC[C@]12C

The same reaction in each source database:
- VMH LCAT5e: cholesterol + Phosphatidylcholine => cholesterol ester + 1-Eicosadienoylglycerophosphocholine (Delta 11,14)
